Metformin
Drosophila melanogaster, Comparative Toxicogenomics Database, MeSH D008687

Effects on cell and tissue processes:
- Metformin inhibits the reaction [Doxorubicin results in increased cellular response to DNA damage stimulus] (PMID 28571774)
